Nod1/2 signaling pathway
The Many Roles of Ubiquitin in NF-κB Signaling. Gilles Courtois, et al. Biomedicines. 2018 Jun;6(2):43. PMC6027159, F9

Nod1/2 signaling pathway. Components and mechanisms ensuring signal transduction in this pathway are depicted, with black arrows indicating ubiquitination processes and grey arrows phosphorylation. M1- and K63-linked polyubiquitination is indicated with yellow and green hexagons, respectively. Auto-activating Tyrosine phosphorylation of RIPK2 is indicated with a red Y. See text for details.

Text mining of the figure suggests these Homo sapiens genes: NOD2, RIPK2, XIAP, TAB1, TAB2, TAB3, SHARPIN
